Curated chemical-gene interactions, Comparative Toxicogenomics Database
Organism: Homo sapiens

The compound results in decreased expression of mRNA:
- ADAMTS5, HES1, JAG1, NOTCH1, RBPJ (PMID 38734200)

The compound results in increased expression of mRNA:
- ACAN, COL2A1, COMP (PMID 38734200)

The compound results in decreased expression of protein:
- ADAMTS5, HES1, NOTCH1 (PMID 38734200)

The compound results in increased cleavage of protein:
- ACAN (PMID 38734200)

The compound results in increased expression of protein:
- COL2A1 (PMID 38734200)

Interactions in context:
- the compound inhibits the reaction [ZNF671 protein affects the expression of HES1 protein] (PMID 36436566)
- the compound inhibits the reaction [ZNF671 protein affects the expression of HEY1 protein] (PMID 36436566)
- the compound inhibits the reaction [Cadmium Chloride results in increased cleavage of NOTCH1 protein] (PMID 28302721)
- the compound inhibits the reaction [Cadmium Chloride results in increased expression of SNAI1 protein] (PMID 28302721)
- the compound inhibits the reaction [Cadmium Chloride results in increased expression of SNAI2 protein] (PMID 28302721)

Effects on cell and tissue processes:
- [the compound results in increased negative regulation of endopeptidase activity] which results in decreased aspartic endopeptidase activity, intramembrane cleaving, in HeLa Cells (PMID 34048126)
- the compound inhibits the reaction [ZNF671 protein affects cell chemotaxis], in Colon, Cell Line, Tumor (PMID 36436566)
- the compound inhibits the reaction [ZNF671 protein affects cell population proliferation], in Colon, Cell Line, Tumor (PMID 36436566)
- the compound inhibits the reaction [[[Doxorubicin results in increased negative regulation of mitotic cell cycle] which results in increased mitotic G2 phase] which results in increased expression of CXCL8 mRNA], in Epithelial Cells, Cell Line, Tumor (PMID 31597699)
- the compound inhibits the reaction [[[Doxorubicin results in increased negative regulation of mitotic cell cycle] which results in increased mitotic G2 phase] which results in increased expression of IL6 mRNA], in Epithelial Cells, Cell Line, Tumor (PMID 31597699)
- [[the compound results in increased regulation of cellular response to drug] which results in increased negative regulation of extracellular matrix disassembly] which results in increased negative regulation of cell migration, in HeLa Cells, Extracellular Matrix (PMID 34048126)
- [the compound results in increased regulation of cellular response to drug] promotes the reaction [Paclitaxel results in increased negative regulation of cell population proliferation], in HeLa Cells (PMID 34048126)
- [the compound results in increased regulation of cellular response to drug] which results in increased negative regulation of cell population proliferation, in HeLa Cells (PMID 34048126)
- the compound results in increased negative regulation of endopeptidase activity, in HeLa Cells (PMID 34048126)
- [the compound results in increased regulation of cellular response to drug] which results in increased negative regulation of epithelial to mesenchymal transition, in HeLa Cells (PMID 34048126)
- [the compound results in increased regulation of cellular response to drug] which results in increased negative regulation of extracellular matrix disassembly, in HeLa Cells, Extracellular Matrix (PMID 34048126)
- the compound inhibits the reaction [ZNF671 protein affects Notch receptor processing], in Colon, Cell Line, Tumor (PMID 36436566)
- [the compound results in increased regulation of cellular response to drug] which results in increased positive regulation of apoptotic process, in HeLa Cells (PMID 34048126)
- the compound results in increased regulation of cellular response to drug, in HeLa Cells (PMID 34048126)
- [the compound results in increased regulation of cellular response to drug] which results in decreased expression of BCL2 protein, in HeLa Cells (PMID 34048126)
- [the compound results in increased regulation of cellular response to drug] which results in decreased expression of BIRC5 protein, in HeLa Cells (PMID 34048126)
- [the compound results in increased regulation of cellular response to drug] which results in decreased expression of CCNE1 protein, in HeLa Cells (PMID 34048126)
- [the compound results in increased regulation of cellular response to drug] which results in decreased expression of CDH2 protein, in HeLa Cells (PMID 34048126)
- [the compound results in increased regulation of cellular response to drug] which results in decreased expression of CDK2 protein, in HeLa Cells (PMID 34048126)
- [the compound results in increased regulation of cellular response to drug] which results in decreased expression of CDK8 protein, in HeLa Cells (PMID 34048126)
- [the compound results in increased regulation of cellular response to drug] which results in decreased expression of FN1 protein, in HeLa Cells (PMID 34048126)
- [the compound results in increased regulation of cellular response to drug] which results in decreased expression of MYC protein, in HeLa Cells (PMID 34048126)
- [the compound results in increased regulation of cellular response to drug] which results in decreased expression of NOTCH1 protein modified form, in HeLa Cells (PMID 34048126)
- [the compound results in increased regulation of cellular response to drug] which results in decreased expression of VIM protein, in HeLa Cells (PMID 34048126)
- [the compound results in increased regulation of cellular response to drug] which results in decreased expression of ZEB1 protein, in HeLa Cells (PMID 34048126)
- [the compound results in increased regulation of cellular response to drug] which results in increased cleavage of PARP1 protein, in HeLa Cells (PMID 34048126)
- [the compound results in increased regulation of cellular response to drug] which results in increased expression of CASP3 protein modified form, in HeLa Cells (PMID 34048126)
- [the compound results in increased regulation of cellular response to drug] which results in increased expression of CASP9 protein modified form, in HeLa Cells (PMID 34048126)

Compound: N-((3,5-difluorophenyl)acetyl)alanyl-2-phenylglycine-1,1-dimethylethyl ester (MeSH C000624602)
